MDL 201053
Mus musculus, Comparative Toxicogenomics Database, MeSH C057383

MDL 201053 results in increased expression of protein:
- Grm7 (PMID 30910806)

Interactions in context:
- MDL 201053 inhibits the reaction [Cadmium Chloride results in increased activity of CASP3 protein] (PMID 30030080)

Effects on cell and tissue processes:
- MDL 201053 inhibits the reaction [Cadmium Chloride affects regulation of mitochondrial membrane potential], in Neurons, Cell Line, Tumor (PMID 30030080)
